polyamine biosynthetic process (GO:0006596)
GO-CAM causal activity model. Organism: Schizosaccharomyces pombe.
I left the agmitases out of the model for now until we have better evidence that they are really agmitases 26-04-10: Added agmatinases to the model -PC
Gene products: agm1, agm2, agm3, aru1, car1, ort1, sam1, spa1, spe1, spe2, srm1

Activities:
1. agmatinase activity, enabled by agm1 [biological aspect of ancestor: GO_REF:0000033]
   agmatinium(2+) (located in cytosol) => urea (located in cytosol) + 1,4-butanediammonium (located in cytosol) [GO_REF:0000033]
   occurs in: cytoplasmic side of endoplasmic reticulum membrane [GO_REF:0000111]
   part of: putrescine biosynthetic process [GO_REF:0000033]
2. agmatinase activity, enabled by agm2 [biological aspect of ancestor: GO_REF:0000033]
   agmatinium(2+) (located in cytosol) => urea (located in cytosol) + 1,4-butanediammonium (located in cytosol) [GO_REF:0000033]
   occurs in: cytoplasmic side of endoplasmic reticulum membrane [GO_REF:0000024]
   part of: putrescine biosynthetic process [GO_REF:0000033]
3. agmatinase activity, enabled by agm3 [biological aspect of ancestor: GO_REF:0000033]
   agmatinium(2+) (located in cytosol) => urea (located in cytosol) + 1,4-butanediammonium (located in cytosol) [GO_REF:0000033]
   occurs in: cytoplasmic side of endoplasmic reticulum membrane [GO_REF:0000111]
   part of: putrescine biosynthetic process [GO_REF:0000033]
4. arginase activity, enabled by car1 [biological aspect of ancestor, genetic interaction: GO_REF:0000033, PMID 20435771, PMID 7985419]
   occurs in: cytosol [GO_REF:0000033, PMID 16823372, PMID 7985419]
   output: L-ornithinium(1+) (located in cytosol) [GO_REF:0000033, PMID 20435771, PMID 7985419]; urea (located in cytosol)
   part of: urea cycle [GO_REF:0000033, PMID 7985419]
5. adenosylmethionine decarboxylase activity, enabled by spe2 [biological aspect of ancestor: GO_REF:0000033]
   S-adenosyl-L-methionine zwitterion (located in cytosol) => S-adenosylmethioninaminium (located in cytosol)
   occurs in: cytosol [GO_REF:0000033, PMID 16823372]
   part of: spermidine biosynthetic process [GO_REF:0000033, PMID 12149471]
6. arginase activity, enabled by aru1 [biological aspect of ancestor, mutant phenotype: GO_REF:0000033, PMID 20435771]
   occurs in: cytosol [GO_REF:0000033, PMID 16823372]
   output: L-ornithinium(1+) (located in cytosol) [GO_REF:0000033, PMID 20435771]; urea (located in cytosol) [GO_REF:0000033, PMID 20435771]
   part of: urea cycle [GO_REF:0000033]
7. ornithine decarboxylase inhibitor activity, enabled by spa1 [biological aspect of ancestor: GO_REF:0000033]
   occurs in: cytosol [GO_REF:0000051]
   part of: negative regulation of spermidine biosynthetic process [GO_REF:0000051]
   directly negatively regulates (-) step 10 (spe1 ornithine decarboxylase activity) [biological aspect of ancestor: GO_REF:0000033]
8. methionine adenosyltransferase activity, enabled by sam1 [biological aspect of ancestor, genetic interaction: GO_REF:0000033, PMID 10620770]
   occurs in: cytosol [GO_REF:0000033, PMID 16823372]
   output: S-adenosyl-L-methionine zwitterion (located in cytosol) [GO_REF:0000033, PMID 10620770]
   part of: S-adenosylmethionine biosynthetic process [GO_REF:0000033]
9. L-ornithine transmembrane transporter activity, enabled by ort1 [sequence orthology: GO_REF:0000024]
   occurs in: mitochondrial inner membrane [GO_REF:0000024]
   output: L-ornithinium(1+) (located in cytosol) [GO_REF:0000024]
   part of: mitochondrial L-ornithine transmembrane transport [GO_REF:0000024]
10. ornithine decarboxylase activity, enabled by spe1 [biological aspect of ancestor: GO_REF:0000033]
   L-ornithinium(1+) (located in cytosol) => 1,4-butanediammonium (located in cytosol) [GO_REF:0000033]
   occurs in: cytosol [PMID 16823372]
   part of: putrescine biosynthetic process [GO_REF:0000033]
11. spermidine synthase activity, enabled by srm1 [biological aspect of ancestor: GO_REF:0000033]
   1,4-butanediammonium (located in cytosol) + S-adenosylmethioninaminium (located in cytosol) => 5'-S-methyl-5'-thioadenosine (located in cytosol) + spermidine(3+) (located in cytosol) [GO_REF:0000033]
   occurs in: cytosol [GO_REF:0000033, PMID 16823372]
   part of: spermidine biosynthetic process [GO_REF:0000033]
12. spermine synthase activity, enabled by srm1 [sequence similarity: GO_REF:0000024]
   S-adenosylmethioninaminium (located in cytosol) + spermidine(3+) (located in cytosol) => 5'-S-methyl-5'-thioadenosine (located in cytosol) + spermine(4+) (located in cytosol) [GO_REF:0000024, GO_REF:0000033]
   occurs in: cytosol [GO_REF:0000033, PMID 16823372]
   part of: spermine biosynthetic process [GO_REF:0000024]